Caption: S-nitrosylation dichotomously regulates EGFR activation and maturation. This reversible modification, mediated by NO derived from NOS2, targets specific cysteine residues with opposing outcomes. S-nitrosylation at C166 and C305 enhances EGFR interaction with Src, activating downstream oncogenic pathways (e.g., Akt, MYC) that promote cell migration and chemoresistance. In stark contrast, S-nitrosylation at the extracellular C311 residue disrupts native disulfide bond formation, leading to protein misfolding, ER retention, and impaired membrane localization. EGFR: Epidermal growth factor receptor; NO: nitric oxide; NOS2: nitric oxide synthase 2; Src: SRC proto-oncogene, non-receptor tyrosine kinase; Akt: protein kinase B (PKB); MYC: MYC proto-oncogene; ER: endoplasmic reticulum; PP2A: protein phosphatase 2A; Ire1: inositol-requiring enzyme 1; xbp1: X-box binding protein 1; UPR: unfolded protein response
Paper: From EGFR PTM network to TKI resistance: spatial subtypes and targeting in lung cancer. Birou Lai, et al. Cancer Drug Resist. 2026;9(NA). PMC13103255, F7
Pathway figure: S-nitrosylation dichotomously regulates EGFR activation and maturation
